RHEA:63904: 2 3-phenylpyruvate + 2 ATP + H2O = phenguignardate + 2 AMP + 2 diphosphate + H(+)

Left side:
- 2 x 3-phenylpyruvate [keto-phenylpyruvate]: CHEBI:18005; formula C9H7O3, charge -1; SMILES O=C([O-])C(=O)Cc1ccccc1
- 2 x ATP [ATP(4−)]: CHEBI:30616; formula C10H12N5O13P3, charge -4; SMILES Nc1ncnc2c1ncn2[C@@H]1O[C@H](COP(=O)([O-])OP(=O)([O-])OP(=O)([O-])[O-])[C@@H](O)[C@H]1O
- H2O [water]: CHEBI:15377; formula H2O, charge 0; SMILES O
Right side:
- phenguignardate: CHEBI:149629; formula C18H13O5, charge -1; SMILES O=C1O[C@@](Cc2ccccc2)(C(=O)[O-])O/C1=C\c1ccccc1
- H(+) [hydron]: CHEBI:15378; formula H, charge 1; SMILES [H+]
- 2 x AMP [adenosine 5'-monophosphate(2−)]: CHEBI:456215; formula C10H12N5O7P, charge -2; SMILES Nc1ncnc2c1ncn2[C@@H]1O[C@H](COP(=O)([O-])[O-])[C@@H](O)[C@H]1O
- 2 x diphosphate [diphosphate(3−)]: CHEBI:33019; formula HO7P2, charge -3; SMILES O=P([O-])([O-])OP(=O)([O-])O
Reaction SMILES (left to right): O=C([O-])C(=O)CC1=CC=CC=C1.O=C([O-])C(=O)CC1=CC=CC=C1.NC1=NC=NC2=C1N=CN2[C@@H]1O[C@H](COP(=O)([O-])OP(=O)([O-])OP(=O)([O-])[O-])[C@@H](O)[C@H]1O.NC1=NC=NC2=C1N=CN2[C@@H]1O[C@H](COP(=O)([O-])OP(=O)([O-])OP(=O)([O-])[O-])[C@@H](O)[C@H]1O.[H]O[H]>>O=C1O[C@@](CC2=CC=CC=C2)(C(=O)[O-])O/C1=C\C1=CC=CC=C1.NC1=NC=NC2=C1N=CN2[C@@H]1O[C@H](COP(=O)([O-])[O-])[C@@H](O)[C@H]1O.NC1=NC=NC2=C1N=CN2[C@@H]1O[C@H](COP(=O)([O-])[O-])[C@@H](O)[C@H]1O.O=P([O-])([O-])OP(=O)([O-])O.O=P([O-])([O-])OP(=O)([O-])O.[H+]
Status: approved, chemically balanced.

Enzymes curated in Swiss-Prot (1 proteins, 1 organisms):
- Aspergillus terreus (strain NIH 2624 / FGSC A1156): pngA, Nonribosomal peptide synthetase pngA (Q0CBN5; physiological direction left-to-right; experimental; PMID:26851300, PMID:29305695)

Literature: PMID:29305695
